Organism: Streptococcus pyogenes serotype M5 (strain Manfredo)

Sub-pathway: protein N(6)-(lipoyl)lysine from lipoate
Step 1 of 2: Lipoate--protein ligase, gene lplA (SpyM50870), UniProt P0DN72, EC 6.3.1.20
  L-lysyl-[lipoyl-carrier protein] + (R)-lipoate + ATP = N(6)-[(R)-lipoyl]-L-lysyl-[lipoyl-carrier protein] + AMP + diphosphate + H(+) [RHEA:49288] PMID:26166706
  Evidence for the pathway: curator inference (PMID:26166706)
Step 2 of 2: Lipoate--protein ligase, gene lplA (SpyM50870), UniProt P0DN72, EC 6.3.1.20
  L-lysyl-[lipoyl-carrier protein] + (R)-lipoate + ATP = N(6)-[(R)-lipoyl]-L-lysyl-[lipoyl-carrier protein] + AMP + diphosphate + H(+) [RHEA:49288] PMID:26166706
  Evidence for the pathway: curator inference (PMID:26166706)

Pathway: protein lipoylation via exogenous pathway (protein modification) in Streptococcus pyogenes serotype M5 (strain Manfredo).
